Viruses have evolved distinct strategies to hijack the host ERAD pathway for immune evasion and physical translocation
Hijacking the unfolded protein response (UPR) pathway: Balancing viral infection and host cell survival. Haoyu Chen, et al. J Biol Chem. 2026 Jan;302(1). PMC12800702, F3

Viruses have evolved distinct strategies to hijack the host ERAD pathway for immune evasion and physical translocation. A, Immune evasion: Viral effectors co-opt ERAD machinery to target host immune surveillance proteins for premature degradation. This is exemplified by HCMV, which uses its US11 protein to remove MHC-I molecules, and by HIV-1, whose Vpu protein targets the CD4 receptor for destruction. B, cytoplasmic entry: Non-enveloped viruses, such as simian virus (SV40), subvert ERAD components for a different purpose. They exploit the retro-translocation machinery not for degradation but to facilitate their own physical passage across the ER membrane and into the cytosol, a critical step for initiating infection

Candidate Homo sapiens genes, from OCR of the figure and alias matching: CD4, UBE2G2, TMEM129, UBE2J2
